Candidate Homo sapiens genes, from OCR of the figure and alias matching: TRIM25, MAVS, IRF3

Caption: Interference in type I IFN production by HEV proteins. Activation of the RLR pathway and signaling by viral dsRNA are shown. Viral dsRNA is generated during HEV replication. “P” indicates phosphorylation. The red boxes indicate HEV proteins identified in this study as inhibiting the signaling steps indicated. The HEV X domain inhibits IRF-3 phosphorylation. HEV PCP inhibits K63-linked polyubiquitination of RIG-I and TBK-1. MAVS, mitochondrial antiviral signaling.
Paper: Hepatitis E Virus Inhibits Type I Interferon Induction by ORF1 Products. Yuchen Nan, et al. J Virol. 2014 Oct;88(20):11924-11932. PMC4178743, F7
Pathway figure: Interference in type I IFN production by HEV proteins
